Reaction: UDP-alpha-D-glucuronate + H(+) = UDP-alpha-D-apiose + CO2
Mass and charge balanced.
Compounds:
- UDP-alpha-D-glucuronate (MNXM1104890; chebi:58052), C15H19N2O18P2, charge -3, SMILES O=C1C=CN([C@@H]2O[C@H](COP(=O)([O-])OP(=O)([O-])O[C@H]3O[C@H](C(=O)[O-])[C@@H](O)[C@H](O)[C@H]3O)[C@@H](O)[C@H]2O)C(=O)N1
- H(+) (MNXM1; mnx:PROTON), H, charge 1, SMILES [H+]
- UDP-alpha-D-apiose (MNXM1108327; chebi:73883), C14H20N2O16P2, charge -2, SMILES O=C1C=CN([C@@H]2O[C@H](COP(=O)([O-])OP(=O)([O-])O[C@H]3OC[C@](O)(CO)[C@H]3O)[C@@H](O)[C@H]2O)C(=O)N1
- CO2 (MNXM13; chebi:16526), CO2, charge 0, SMILES O=C=O

The same reaction in each source database:
- KEGG: UDP-glucuronate <=> UDP-apiose + CO2
- MetaCyc: H+ + UDP-alpha-D-glucuronate => UDP-D-apiose + CO2
- Rhea: UDP-alpha-D-glucuronate + H(+) = UDP-alpha-D-apiose + CO2
- SABIO-RK: UDPglucuronate = CO2 + UDPapiose
- ModelSEED: H+ + UDPglucuronate = CO2 + UDP-apiose

Names: UDP-D-glucuronate carboxy-lyase (UDP-D-apiose-forming); R01386
EC numbers: 4.1.1; 4.1.1.-
Source identifiers: KEGG R01386, MetaCyc RXN-7770, Rhea 70523, SABIO-RK 1586, ModelSEED rxn01009
MetaNetX MNXR147285
